nonylphenol
Ovis aries, Comparative Toxicogenomics Database, MeSH C025256

Interactions in context:
- nonylphenol inhibits the reaction [GHRH protein results in increased secretion of GH protein] (PMID 15223023)
- nonylphenol results in decreased secretion of and results in decreased expression of GH protein (PMID 15223023)
